# Hepoxilins

SwissLipids class SLM:000508840.
Parent class: Eicosanoid derivatives
ChEBI: CHEBI:62938
Lipid structures in the class: 11